3,4',5-trihydroxystilbene biosynthesis in Solanum tuberosum (Potato)

Class: Phytoalexin biosynthesis

Sub-pathway: 3,4',5-trihydroxystilbene from trans-4-coumarate
Step 1 of 2: 4-coumarate--CoA ligase 1, gene 4CL1, UniProt P31684, EC 6.2.1.12
  (E)-4-coumarate + ATP + CoA => (E)-4-coumaroyl-CoA + AMP + diphosphate [RHEA:19641]
  (E)-4-coumarate + ATP + H(+) => (E)-4-coumaroyl-AMP + diphosphate [RHEA:72419]
  (E)-4-coumaroyl-AMP + CoA => (E)-4-coumaroyl-CoA + AMP + H(+) [RHEA:72423]
  Cofactors: Mg(2+)
  Function: Carboxylate--CoA ligase that may use 4-coumarate as substrate. Follows a two-step reaction mechanism, wherein the carboxylate substrate first undergoes adenylation by ATP, followed by a thioesterification in the presence of CoA to yield the final CoA thioester.
  Evidence for the pathway: by similarity
Step 1 of 2: 4-coumarate--CoA ligase 2, gene 4CL2, UniProt P31685, EC 6.2.1.12
  (E)-4-coumarate + ATP + CoA => (E)-4-coumaroyl-CoA + AMP + diphosphate [RHEA:19641]
  (E)-4-coumarate + ATP + H(+) => (E)-4-coumaroyl-AMP + diphosphate [RHEA:72419]
  (E)-4-coumaroyl-AMP + CoA => (E)-4-coumaroyl-CoA + AMP + H(+) [RHEA:72423]
  Cofactors: Mg(2+)
  Evidence for the pathway: by similarity
